Pathway: CMP-3-deoxy-D-manno-octulosonate biosynthesis
Organism: Acinetobacter baumannii (strain SDF)

Class: Nucleotide-sugar biosynthesis

Sub-pathway: CMP-3-deoxy-D-manno-octulosonate from 3-deoxy-D-manno-octulosonate and CTP
Step 1 of 1: 3-deoxy-manno-octulosonate cytidylyltransferase, gene kdsB (ABSDF1724), UniProt B0VMY7, EC 2.7.7.38
  3-deoxy-alpha-D-manno-oct-2-ulosonate + CTP = CMP-3-deoxy-beta-D-manno-octulosonate + diphosphate [RHEA:23448]
  Location: Cytoplasm
  Evidence for the pathway: by sequence model
